Complex: Interleukin-1 alpha decoy receptor-ligand type 2 complex
Organism: Homo sapiens
Complex Portal accession: CPX-9168
Also called: IL1F1-IL1R2-IL1AP complex; IL1A-IL1R2-IL1AP complex; IL1A-IL1R2-IL1RAP complex; IL1A-IL1RT2-IL1AP complex; IL1A-IL1Rbeta-IL1AP complex
Assembly: Heterotrimer

A decoy receptor complex which acts by competitively binding both IL1A and IL1RAP with high affinity, preventing their binding to IL1R1 thus inhibiting IL1 induced inflammation IL1R2 binding to precursor IL1A prevents calpain cleavage. Non-signaling IL1R2 is the predominant IL1 binding receptor expressed by monocytes, neutrophils and B cells. Regulatory T-cells also express membrane-bound and soluble IL1R2 (sIL1R2) but pro-inflammatory molecules are thought to inhibit IL1R2 expression. Plasma of healthy individuals are thought to contain high levels of sIL1R2, while defective or increased expression sIL1R2 in tissue or bodily fluids are ascribed to a range of pathological conditions, including critical autoimmune diseases, tumours and neuroinflammatory diseases.

Properties: IL1A, the ligand component of this complex is a 12-stranded beta sheet structure arranged in 3 similar lobes around a central axis, with the loop between strands 4 and 5 thought to play a role in receptor binding. IL1A is synthesized as a precursor protein and is active in both precursor form and calpain-cleaved form. Containing three Ig-like domains in its extracellular portion, IL1R2's extracellular domain is similar to that of IL1A and the anatgonist, IL1RA (P18510). Upon IL1 binding, IL1R2 interacts with its coreceptor, IL1RAP , thereby competing with IL1R1 for IL1 binding as well as decreasing the amount of available the receptor accessory protein, IL1RAP. Unlike, IL1R1, IL1R2 lacks the Toll/IL-1-resistance (TIR) domain, making it unable to interact with MyD88 and initiate signal transduction.

Gene Ontology: interleukin-1, Type II, blocking receptor activity (GO:0004910); interleukin-1 receptor complex (GO:0045323); negative regulation of inflammatory response (GO:0050728); negative regulation of interleukin-1-mediated signaling pathway (GO:2000660); monocyte differentiation (GO:0030224); negative regulation of interleukin-1 alpha production (GO:0032690); plasma membrane (GO:0005886)

Components:
1. IL1A (Interleukin-1 alpha, UniProt P01583), 1 copy
2. IL1R2 (Interleukin-1 receptor type 2, UniProt P27930), 1 copy
3. IL1RAP (Interleukin-1 receptor accessory protein, UniProt Q9NPH3), 1 copy

Evidence: biological system reconstruction evidence based on paralogy evidence used in manual assertion (ECO:0005546)
References: PMID 33482337, PMID 20802483, PMID 27264686, PMID 33391283, PMID 23847621